Reaction: CO2 (MNXM13) + 2-all trans-hexaprenyl-6-methoxyaminobenzene (MNXM147724) = 3-all trans-hexaprenyl-4-amino-5-methoxybenzoate (MNXM147379) + H(+) (MNXM1)
Mass and charge balanced.
Compounds:
- CO2 (MNXM13; chebi:16526), CO2, charge 0, SMILES O=C=O
- 2-all trans-hexaprenyl-6-methoxyaminobenzene (MNXM147724; metacycM:CPD-15193), C37H57NO, charge 0, SMILES COC1=CC=CC(C/C=C(\C)CC/C=C(\C)CC/C=C(\C)CC/C=C(\C)CC/C=C(\C)CCC=C(C)C)=C1N
- 3-all trans-hexaprenyl-4-amino-5-methoxybenzoate (MNXM147379; metacycM:CPD-15192), C38H56NO3, charge -1, SMILES COC1=C(N)C(C/C=C(\C)CC/C=C(\C)CC/C=C(\C)CC/C=C(\C)CC/C=C(\C)CCC=C(C)C)=CC(C(=O)[O-])=C1
- H(+) (MNXM1; mnx:PROTON), H, charge 1, SMILES [H+]

The same reaction in each source database:
- ModelSEED: H+ + 3-hexaprenyl-4-amino-5-methoxybenzoate = CO2 + 2-hexaprenyl-6-methoxyaminobenzene

Names: 3-hexaprenyl-4-amino-5-methoxybenzoate decarboxylase

Source identifiers: ModelSEED rxn41359
MetaNetX MNXR184006
